Organism: Wolinella succinogenes (strain ATCC 29543 / DSM 1740 / CCUG 13145 / JCM 31913 / LMG 7466 / NCTC 11488 / FDC 602W) (Vibrio succinogenes)

Sub-pathway: L-ectoine from L-aspartate 4-semialdehyde
Step 1 of 3: Diaminobutyrate--2-oxoglutarate transaminase, gene ectB (WS0855), UniProt Q7M9K2, EC 2.6.1.76
  L-2,4-diaminobutanoate + 2-oxoglutarate = L-aspartate 4-semialdehyde + L-glutamate [RHEA:11160]
  Cofactors: pyridoxal 5'-phosphate
Step 2 of 3: L-2,4-diaminobutyric acid acetyltransferase, gene ectA (WS0854), UniProt Q7M9K3, EC 2.3.1.178
  L-2,4-diaminobutanoate + acetyl-CoA = (2S)-4-acetamido-2-aminobutanoate + CoA + H(+) [RHEA:16901]
  Function: Catalyzes the acetylation of L-2,4-diaminobutyrate (DABA) to gamma-N-acetyl-alpha,gamma-diaminobutyric acid (ADABA) with acetyl coenzyme A.
Step 3 of 3: L-ectoine synthase, gene ectC (WS0856), UniProt Q7MS24, EC 4.2.1.108
  (2S)-4-acetamido-2-aminobutanoate = L-ectoine + H2O [RHEA:17281]
  Function: Catalyzes the circularization of gamma-N-acetyl-alpha,gamma-diaminobutyric acid (ADABA) to ectoine (1,4,5,6-tetrahydro-2-methyl-4-pyrimidine carboxylic acid), which is an excellent osmoprotectant.
  Evidence for the pathway: by sequence model

Pathway: ectoine biosynthesis (amine and polyamine biosynthesis) in Wolinella succinogenes (strain ATCC 29543 / DSM 1740 / CCUG 13145 / JCM 31913 / LMG 7466 / NCTC 11488 / FDC 602W) (Vibrio succinogenes).
